ginsenoside C-Mc1 (cpd32666) in ModelSEED biochemistry

formula C47H80O17, charge 0, mass 917.139; SMILES CC(C)=CCCC(C)(O[C@@H]1O[C@H](CO[C@@H]2O[C@@H](CO)[C@H](O)[C@H]2O)[C@@H](O)[C@H](O)[C@H]1O)[C@H]1CC[C@]2(C)[C@@H]1[C@H](O)C[C@@H]1[C@@]3(C)CC[C@H](O[C@@H]4O[C@H](CO)[C@@H](O)[C@H](O)[C@H]4O)C(C)(C)[C@@H]3CC[C@]12C; InChIKey MYBAONSAUGZRAX-UBQYYSLZSA-N

MetaCyc CPD-15462

Formed in:
- H2O + ginsenoside Rc => D-Glucose + ginsenoside C-Mc1 (rxn45731)
Consumed in:
- H2O + ginsenoside C-Mc1 => D-Glucose + ginsenoside C-Mc (rxn41827)